MNXR198057: 2-(1,2-epoxy-1,2-dihydrophenyl)acetyl-CoA isomerase

Reaction: 2-oxepin-2(3H)-ylideneacetyl-CoA (MNXM1371493) = 2-(1,2-epoxy-1,2-dihydrophenyl)acetyl-CoA (MNXM2919)
Mass and charge balanced.
Compounds:
- 2-oxepin-2(3H)-ylideneacetyl-CoA (MNXM1371493; metacycM:CPD0-2363), C29H38N7O18P3S, charge -4, SMILES CC(C)(COP(=O)([O-])OP(=O)([O-])OC[C@H]1O[C@@H](N2C=NC3=C2N=CN=C3N)[C@H](O)[C@@H]1OP(=O)([O-])[O-])[C@@H](O)C(=O)NCCC(=O)NCCSC(=O)/C=C1\CC=CC=CO1
- 2-(1,2-epoxy-1,2-dihydrophenyl)acetyl-CoA (MNXM2919; chebi:63458), C29H38N7O18P3S, charge -4, SMILES CC(C)(COP(=O)([O-])OP(=O)([O-])OC[C@H]1O[C@@H](N2C=NC3=C2N=CN=C3N)[C@H](O)[C@@H]1OP(=O)([O-])[O-])[C@@H](O)C(=O)NCCC(=O)NCCSC(=O)CC12C=CC=CC1O2
EC numbers: 5.3.3.18 (2-(1,2-epoxy-1,2-dihydrophenyl)acetyl-CoA isomerase)

The same reaction in each source database:
- MetaCyc RXN0-6510: 2-(1,2-epoxy-1,2-dihydrophenyl)acetyl-CoA <=> 2-oxepin-2(3H)-ylideneacetyl-CoA
